Tetrachlorodibenzodioxin (part 25 of 41)
Mus musculus, Comparative Toxicogenomics Database, MeSH D013749

- Tetrachlorodibenzodioxin inhibits the reaction [Dehydroepiandrosterone results in increased activity of GPD1 protein] (PMID 10497882)
- Tetrachlorodibenzodioxin inhibits the reaction [2,4,5,2',4',5'-hexachlorobiphenyl results in increased expression of GPD2 mRNA] (PMID 21851831)
- [Dietary Sucrose co-treated with Dietary Fats co-treated with bisphenol A co-treated with Diethylhexyl Phthalate co-treated with Tetrachlorodibenzodioxin co-treated with 2,4,5,2',4',5'-hexachlorobiphenyl] affects the expression of GPER1 mRNA (PMID 30722647)
- [Tetrachlorodibenzodioxin co-treated with 2,4,5,2',4',5'-hexachlorobiphenyl co-treated with Diethylhexyl Phthalate co-treated with bisphenol A co-treated with Dietary Sucrose co-treated with Dietary Fats] results in increased expression of GPER1 mRNA (PMID 32784060)
- [Tetrachlorodibenzodioxin co-treated with 2,4,5,2',4',5'-hexachlorobiphenyl co-treated with Diethylhexyl Phthalate co-treated with bisphenol A] results in decreased expression of GPIHBP1 mRNA (PMID 28433925)
- [Tetrachlorodibenzodioxin co-treated with Ethinyl Estradiol] results in decreased expression of GPLD1 mRNA (PMID 17942748)
- [Tetrachlorodibenzodioxin co-treated with Ethinyl Estradiol] results in increased expression of GPN1 mRNA (PMID 17942748)
- TIPARP gene mutant form promotes the reaction [Tetrachlorodibenzodioxin results in increased expression of GPNMB mRNA] (PMID 34129049)
- [Tetrachlorodibenzodioxin co-treated with Ethinyl Estradiol] results in increased expression of GPR108 mRNA (PMID 17942748)
- [Tetrachlorodibenzodioxin co-treated with Ethinyl Estradiol] results in increased expression of GPR137B mRNA (PMID 17942748)
- [TIPARP gene mutant form results in increased susceptibility to Tetrachlorodibenzodioxin] which results in increased expression of GPR157 mRNA (PMID 25975270)
- [TIPARP gene mutant form results in increased susceptibility to Tetrachlorodibenzodioxin] which results in decreased expression of GPR182 mRNA (PMID 25975270)
- [TIPARP gene mutant form results in increased susceptibility to Tetrachlorodibenzodioxin] which results in increased expression of GPR183 mRNA (PMID 25975270)
- [Tetrachlorodibenzodioxin co-treated with Ethinyl Estradiol] results in increased expression of GPR35 mRNA (PMID 17942748)
- [Tetrachlorodibenzodioxin co-treated with Ethinyl Estradiol] results in increased expression of GPRASP1 mRNA (PMID 17942748)
- [Tetrachlorodibenzodioxin co-treated with Ethinyl Estradiol] results in increased expression of GPS1 mRNA (PMID 17942748)
- [Tetrachlorodibenzodioxin co-treated with Ethinyl Estradiol] results in increased expression of GPS2 mRNA (PMID 17942748)
- [Tetrachlorodibenzodioxin co-treated with Ethinyl Estradiol] results in increased expression of GPSM1 mRNA (PMID 17942748)
- [Tetrachlorodibenzodioxin co-treated with Ethinyl Estradiol] results in increased expression of GPT mRNA (PMID 17942748)
- [TIPARP gene mutant form results in increased susceptibility to Tetrachlorodibenzodioxin] which results in decreased expression of GPT2 mRNA (PMID 25975270)
- [Tetrachlorodibenzodioxin co-treated with Ethinyl Estradiol] results in increased expression of GPX1 mRNA (PMID 17942748)
- [Tetrachlorodibenzodioxin co-treated with Ethinyl Estradiol] results in increased expression of GPX2 mRNA (PMID 17942748)
- Tetrachlorodibenzodioxin promotes the reaction [2,4,5,2',4',5'-hexachlorobiphenyl results in increased expression of GPX2 mRNA] (PMID 21851831)
- GPX3 protein results in increased susceptibility to Tetrachlorodibenzodioxin (PMID 16682824)
- [Tetrachlorodibenzodioxin co-treated with Ethinyl Estradiol] results in increased expression of GPX5 mRNA (PMID 17942748)
- [Tetrachlorodibenzodioxin co-treated with Ethinyl Estradiol] results in increased expression of GPX7 mRNA (PMID 17942748)
- [TIPARP gene mutant form results in increased susceptibility to Tetrachlorodibenzodioxin] which results in increased expression of GRAMD1C mRNA (PMID 25975270)
- [TIPARP gene mutant form results in increased susceptibility to Tetrachlorodibenzodioxin] which results in increased expression of GRAMD2B mRNA (PMID 25975270)
- [TIPARP gene mutant form results in increased susceptibility to Tetrachlorodibenzodioxin] which results in increased expression of GRAMD4 mRNA (PMID 25975270)
- [Tetrachlorodibenzodioxin co-treated with Ethinyl Estradiol] results in increased expression of GRAP mRNA (PMID 17942748)
- [Tetrachlorodibenzodioxin co-treated with 2,4,5,2',4',5'-hexachlorobiphenyl co-treated with Diethylhexyl Phthalate co-treated with bisphenol A] results in decreased expression of GRB14 mRNA (PMID 28433925)
- [Tetrachlorodibenzodioxin co-treated with Ethinyl Estradiol] results in increased expression of GRB2 mRNA (PMID 17942748)
- [Tetrachlorodibenzodioxin co-treated with Ethinyl Estradiol] results in increased expression of GRB7 mRNA (PMID 17942748)
- [Tetrachlorodibenzodioxin co-treated with Ethinyl Estradiol] results in increased expression of GRIN2B mRNA (PMID 17942748)
- [Tetrachlorodibenzodioxin co-treated with Ethinyl Estradiol] results in increased expression of GRIN2C mRNA (PMID 17942748)
- [Tetrachlorodibenzodioxin co-treated with Ethinyl Estradiol] results in increased expression of GRINA mRNA (PMID 17942748)
- [Tetrachlorodibenzodioxin co-treated with Ethinyl Estradiol] results in increased expression of GRK4 mRNA (PMID 17942748)
- [Tetrachlorodibenzodioxin co-treated with Ethinyl Estradiol] results in decreased expression of GRN mRNA (PMID 17942748)
- [TIPARP gene mutant form results in increased susceptibility to Tetrachlorodibenzodioxin] which results in decreased expression of GRN mRNA (PMID 25975270)
- [Tetrachlorodibenzodioxin co-treated with Ethinyl Estradiol] results in increased expression of GRPEL1 mRNA (PMID 17942748)
- [Tetrachlorodibenzodioxin co-treated with Lipopolysaccharides] results in decreased methylation of GRPEL2 gene (PMID 21212295)
- [TIPARP gene mutant form results in increased susceptibility to Tetrachlorodibenzodioxin] which results in increased expression of GRPEL2 mRNA (PMID 25975270)
- [Tetrachlorodibenzodioxin co-treated with Ethinyl Estradiol] results in increased expression of GRTP1 mRNA (PMID 17942748)
- [Tetrachlorodibenzodioxin co-treated with Ethinyl Estradiol] results in increased expression of GRWD1 mRNA (PMID 17942748)
- [Tetrachlorodibenzodioxin co-treated with Ethinyl Estradiol] results in increased expression of GSC mRNA (PMID 17942748)
- [Tetrachlorodibenzodioxin co-treated with Ethinyl Estradiol] results in increased expression of GSDME mRNA (PMID 17942748)
- [Tetrachlorodibenzodioxin co-treated with Ethinyl Estradiol] results in increased expression of GSG1 mRNA (PMID 17942748)
- [Tetrachlorodibenzodioxin co-treated with Ethinyl Estradiol] results in increased expression of GSPT1 mRNA (PMID 17942748)
- [Tetrachlorodibenzodioxin co-treated with Ethinyl Estradiol] results in increased expression of GSR mRNA (PMID 17942748)
- [Tetrachlorodibenzodioxin co-treated with Ethinyl Estradiol] results in increased expression of GSS mRNA (PMID 17942748)
- Tetrachlorodibenzodioxin results in increased expression of and results in increased activity of GSTA protein (PMID 26042454)
- trimethylarsine oxide promotes the reaction [Tetrachlorodibenzodioxin results in increased expression of and results in increased activity of GSTA protein] (PMID 26042454)
- ammonium metavanadate promotes the reaction [Tetrachlorodibenzodioxin results in increased expression of GSTA1 mRNA] (PMID 22611038)
- ammonium metavanadate promotes the reaction [Tetrachlorodibenzodioxin results in increased expression of GSTA1 protein] (PMID 22611038)
- benzyloxycarbonylleucyl-leucyl-leucine aldehyde inhibits the reaction [Cycloheximide inhibits the reaction [Tetrachlorodibenzodioxin results in increased expression of GSTA1 mRNA]] (PMID 16243960)
- Copper inhibits the reaction [Tetrachlorodibenzodioxin results in increased expression of GSTA1 mRNA] (PMID 16243960)
- Copper promotes the reaction [Tetrachlorodibenzodioxin results in increased activity of GSTA1 protein] (PMID 16243960)
- Cycloheximide inhibits the reaction [Tetrachlorodibenzodioxin results in increased expression of GSTA1 mRNA] (PMID 16243960)
- Dactinomycin inhibits the reaction [Tetrachlorodibenzodioxin results in increased expression of GSTA1 mRNA] (PMID 16243960)
- Lead inhibits the reaction [Tetrachlorodibenzodioxin results in increased activity of GSTA1 protein] (PMID 16243960)
- Lead promotes the reaction [Tetrachlorodibenzodioxin results in increased expression of GSTA1 mRNA] (PMID 16243960)
- Mercury inhibits the reaction [Tetrachlorodibenzodioxin results in increased activity of GSTA1 protein] (PMID 16243960)
- Mercury promotes the reaction and results in increased expression of Tetrachlorodibenzodioxin promotes the reaction and results in increased expression of GSTA1 mRNA (PMID 22579925)
- Mercury promotes the reaction [Tetrachlorodibenzodioxin results in increased expression of and results in increased activity of GSTA1 protein] (PMID 22579925)
- Mercury promotes the reaction [Tetrachlorodibenzodioxin results in increased expression of GSTA1 mRNA] (PMID 16243960)
- NFE2L2 protein affects the reaction [Tetrachlorodibenzodioxin results in increased expression of GSTA1 mRNA] (PMID 19474220)
- sodium arsenite promotes the reaction [Tetrachlorodibenzodioxin results in increased expression of and results in increased activity of GSTA1 protein] (PMID 22535251)
- sodium arsenite promotes the reaction [Tetrachlorodibenzodioxin results in increased expression of GSTA1 mRNA] (PMID 22535251)
- Tetrachlorodibenzodioxin results in increased expression of and results in increased activity of GSTA1 protein (PMID 22535251, 22579925)
- 2,4,5,2',4',5'-hexachlorobiphenyl promotes the reaction [Tetrachlorodibenzodioxin results in increased expression of GSTA2 mRNA] (PMID 21851831)
- Copper inhibits the reaction [Tetrachlorodibenzodioxin results in increased expression of GSTA2 mRNA] (PMID 15297030)
- Lead inhibits the reaction [Tetrachlorodibenzodioxin results in increased expression of GSTA2 mRNA] (PMID 15297030)
- Mercury promotes the reaction [Tetrachlorodibenzodioxin results in increased expression of GSTA2 mRNA] (PMID 15297030)
- [Tetrachlorodibenzodioxin co-treated with Copper] results in increased activity of GSTA2 protein (PMID 15297030)
- [Tetrachlorodibenzodioxin co-treated with Ethinyl Estradiol] results in increased expression of GSTA2 mRNA (PMID 17942748)
- Tetrachlorodibenzodioxin promotes the reaction [2,4,5,2',4',5'-hexachlorobiphenyl results in increased expression of GSTA2 mRNA] (PMID 21851831)
- [Iron-Dextran Complex co-treated with Tetrachlorodibenzodioxin] results in increased expression of GSTM1 protein (PMID 9443932)
- NFE2L2 protein affects the reaction [Tetrachlorodibenzodioxin results in increased expression of GSTM1 mRNA] (PMID 19474220)
- [Tetrachlorodibenzodioxin co-treated with 2,4,5,2',4',5'-hexachlorobiphenyl co-treated with Diethylhexyl Phthalate co-treated with bisphenol A] results in decreased expression of GSTM1 mRNA (PMID 28433925)
- NFE2L2 protein affects the reaction [Tetrachlorodibenzodioxin results in increased expression of GSTM2 mRNA] (PMID 19474220)
- [Tetrachlorodibenzodioxin co-treated with 2,4,5,2',4',5'-hexachlorobiphenyl co-treated with Diethylhexyl Phthalate co-treated with bisphenol A] results in decreased expression of GSTM2 mRNA (PMID 28433925)
- NFE2L2 protein affects the reaction [Tetrachlorodibenzodioxin results in increased expression of GSTM3 mRNA] (PMID 19474220)
- [Tetrachlorodibenzodioxin co-treated with 2,4,5,2',4',5'-hexachlorobiphenyl co-treated with Diethylhexyl Phthalate co-treated with bisphenol A] results in decreased expression of GSTM3 mRNA (PMID 28433925)
- [Tetrachlorodibenzodioxin co-treated with Ethinyl Estradiol] results in decreased expression of GSTM3 mRNA (PMID 17942748)
- 2,4,5,2',4',5'-hexachlorobiphenyl promotes the reaction [Tetrachlorodibenzodioxin results in increased expression of GSTM4 mRNA] (PMID 21851831)
- [Tetrachlorodibenzodioxin co-treated with 2,4,5,2',4',5'-hexachlorobiphenyl co-treated with Diethylhexyl Phthalate co-treated with bisphenol A] results in decreased expression of GSTM4 mRNA (PMID 28433925)
- Tetrachlorodibenzodioxin promotes the reaction [2,4,5,2',4',5'-hexachlorobiphenyl results in increased expression of GSTM4 mRNA] (PMID 21851831)
- [Tetrachlorodibenzodioxin co-treated with 2,4,5,2',4',5'-hexachlorobiphenyl co-treated with Diethylhexyl Phthalate co-treated with bisphenol A] results in decreased expression of GSTM5 mRNA (PMID 28433925)
- [Tetrachlorodibenzodioxin co-treated with Ethinyl Estradiol] results in increased expression of GSTM5 mRNA (PMID 17942748)
- NFE2L2 protein affects the reaction [Tetrachlorodibenzodioxin results in increased expression of GSTM6 mRNA] (PMID 19474220)
- [Tetrachlorodibenzodioxin co-treated with 2,4,5,2',4',5'-hexachlorobiphenyl co-treated with Diethylhexyl Phthalate co-treated with bisphenol A] results in decreased expression of GSTM6 mRNA (PMID 28433925)
- [Tetrachlorodibenzodioxin co-treated with 2,4,5,2',4',5'-hexachlorobiphenyl co-treated with Diethylhexyl Phthalate co-treated with bisphenol A] results in decreased expression of GSTM7 mRNA (PMID 28433925)
- NFE2L2 protein affects the reaction [Tetrachlorodibenzodioxin results in increased expression of GSTP2 mRNA] (PMID 19474220)
- NFE2L2 protein affects the reaction [Tetrachlorodibenzodioxin results in increased expression of GSTT2 mRNA] (PMID 19474220)
- [Tetrachlorodibenzodioxin co-treated with Ethinyl Estradiol] results in increased expression of GSTT2 mRNA (PMID 17942748)
- [Tetrachlorodibenzodioxin co-treated with Ethinyl Estradiol] results in increased expression of GSTZ1 mRNA (PMID 17942748)
- [Tetrachlorodibenzodioxin co-treated with Ethinyl Estradiol] results in increased expression of GTF2A1 mRNA (PMID 17942748)
- [TIPARP gene mutant form results in increased susceptibility to Tetrachlorodibenzodioxin] which results in decreased expression of GTF2A2 mRNA (PMID 25975270)
- [Tetrachlorodibenzodioxin co-treated with Ethinyl Estradiol] results in increased expression of GTF2B mRNA (PMID 17942748)
- [Tetrachlorodibenzodioxin co-treated with Ethinyl Estradiol] results in increased expression of GTF2F1 mRNA (PMID 17942748)
- [Tetrachlorodibenzodioxin co-treated with Ethinyl Estradiol] results in increased expression of GTF2F2 mRNA (PMID 17942748)
- [Tetrachlorodibenzodioxin co-treated with Ethinyl Estradiol] results in increased expression of GTF2H1 mRNA (PMID 17942748)
- [Tetrachlorodibenzodioxin co-treated with Ethinyl Estradiol] results in increased expression of GTF2I mRNA (PMID 17942748)
- [TIPARP gene mutant form results in increased susceptibility to Tetrachlorodibenzodioxin] which results in increased expression of GTF2I mRNA (PMID 25975270)
- [Tetrachlorodibenzodioxin co-treated with Ethinyl Estradiol] results in increased expression of GTF2IRD1 mRNA (PMID 17942748)
- [Tetrachlorodibenzodioxin co-treated with Ethinyl Estradiol] results in increased expression of GTPBP1 mRNA (PMID 17942748)
- [Tetrachlorodibenzodioxin co-treated with Ethinyl Estradiol] results in increased expression of GTPBP2 mRNA (PMID 17942748)
- [Tetrachlorodibenzodioxin co-treated with Ethinyl Estradiol] results in increased expression of GTPBP6 mRNA (PMID 17942748)
- [Tetrachlorodibenzodioxin co-treated with Ethinyl Estradiol] results in increased expression of GTSE1 mRNA (PMID 17942748)
- [Tetrachlorodibenzodioxin co-treated with Ethinyl Estradiol] results in increased expression of GUK1 mRNA (PMID 17942748)
- [Tetrachlorodibenzodioxin co-treated with Ethinyl Estradiol] results in increased expression of GYPA mRNA (PMID 17942748)
- [TIPARP gene mutant form results in increased susceptibility to Tetrachlorodibenzodioxin] which results in decreased expression of GYS1 mRNA (PMID 25975270)
- [Tetrachlorodibenzodioxin co-treated with Decitabine] results in increased expression of GYS2 mRNA (PMID 15251184)
- [Tetrachlorodibenzodioxin co-treated with Ethinyl Estradiol] results in increased expression of GZMC mRNA (PMID 17942748)
- [Tetrachlorodibenzodioxin co-treated with Ethinyl Estradiol] results in increased expression of H1F0 mRNA (PMID 17942748)
- [Tetrachlorodibenzodioxin co-treated with Ethinyl Estradiol] results in decreased expression of H1F2 mRNA (PMID 17942748)
- [TIPARP gene mutant form results in increased susceptibility to Tetrachlorodibenzodioxin] which results in decreased expression of H1F3 mRNA (PMID 25975270)
- [Tetrachlorodibenzodioxin co-treated with Ethinyl Estradiol] results in increased expression of H2AC18 mRNA (PMID 17942748)
- [Tetrachlorodibenzodioxin co-treated with Ethinyl Estradiol] results in increased expression of H2AC23 mRNA (PMID 17942748)
- [TIPARP gene mutant form results in increased susceptibility to Tetrachlorodibenzodioxin] which results in decreased expression of H2AC25 mRNA (PMID 25975270)
- [TIPARP gene mutant form results in increased susceptibility to Tetrachlorodibenzodioxin] which results in decreased expression of H2AC4 mRNA (PMID 25975270)
- NFE2L2 gene mutant form promotes the reaction [Tetrachlorodibenzodioxin results in increased expression of H2AX protein] (PMID 21846477)
- Tetrachlorodibenzodioxin promotes the reaction [NFE2L2 gene mutant form results in increased expression of H2AX protein] (PMID 21846477)
- [Tetrachlorodibenzodioxin co-treated with Ethinyl Estradiol] results in increased expression of H2AZ1 mRNA (PMID 17942748)
- [Tetrachlorodibenzodioxin co-treated with Ethinyl Estradiol] results in decreased expression of H2AZ2 mRNA (PMID 17942748)
- [TIPARP gene mutant form results in increased susceptibility to Tetrachlorodibenzodioxin] which results in decreased expression of H2BC12 mRNA (PMID 25975270)
- 2,4,5,2',4',5'-hexachlorobiphenyl inhibits the reaction [Tetrachlorodibenzodioxin results in increased expression of H2-DMA mRNA] (PMID 21851831)
- 2,4,5,2',4',5'-hexachlorobiphenyl inhibits the reaction [Tetrachlorodibenzodioxin results in increased expression of H2-DMB1 mRNA] (PMID 21851831)
- [Tetrachlorodibenzodioxin co-treated with Ethinyl Estradiol] results in decreased expression of H2-DMB1 mRNA (PMID 17942748)
- 2,4,5,2',4',5'-hexachlorobiphenyl inhibits the reaction [Tetrachlorodibenzodioxin results in increased expression of H2-EB1 mRNA] (PMID 21851831)
- [Tetrachlorodibenzodioxin co-treated with Lipopolysaccharides] results in decreased methylation of H2-M5 gene (PMID 21212295)
- [Tetrachlorodibenzodioxin co-treated with Ethinyl Estradiol] results in increased expression of H2-T22 mRNA (PMID 17942748)
- [Tetrachlorodibenzodioxin co-treated with Ethinyl Estradiol] results in increased expression of H3C14 mRNA (PMID 17942748)
- [Tetrachlorodibenzodioxin co-treated with Ethinyl Estradiol] results in increased expression of H3C15 mRNA (PMID 17942748)
- [Tetrachlorodibenzodioxin co-treated with Ethinyl Estradiol] results in increased expression of H3F3A mRNA (PMID 17942748)
- [Tetrachlorodibenzodioxin co-treated with Ethinyl Estradiol] results in increased expression of H3F3B mRNA (PMID 17942748)
- [TIPARP gene mutant form results in increased susceptibility to Tetrachlorodibenzodioxin] which results in increased expression of HACL1 mRNA (PMID 25975270)
- [Tetrachlorodibenzodioxin co-treated with Ethinyl Estradiol] results in increased expression of HAL mRNA (PMID 17942748)
- [Tetrachlorodibenzodioxin co-treated with Ethinyl Estradiol] results in increased expression of HAPLN2 mRNA (PMID 17942748)
- [Tetrachlorodibenzodioxin co-treated with Ethinyl Estradiol] results in increased expression of HARS1 mRNA (PMID 17942748)
- [Tetrachlorodibenzodioxin co-treated with Ethinyl Estradiol] results in increased expression of HAT1 mRNA (PMID 17942748)
- [Tetrachlorodibenzodioxin co-treated with Ethinyl Estradiol] results in increased expression of HAUS1 mRNA (PMID 17942748)
- [Tetrachlorodibenzodioxin co-treated with Ethinyl Estradiol] results in increased expression of HAX1 mRNA (PMID 17942748)
- [Tetrachlorodibenzodioxin co-treated with Ethinyl Estradiol] results in decreased expression of HBA-A1 mRNA (PMID 17942748)
- [Tetrachlorodibenzodioxin co-treated with Ethinyl Estradiol] results in increased expression of HBA-X mRNA (PMID 17942748)
- [Tetrachlorodibenzodioxin co-treated with Ethinyl Estradiol] results in decreased expression of HBB-B2 mRNA (PMID 17942748)
- [Tetrachlorodibenzodioxin co-treated with Ethinyl Estradiol] results in increased expression of HBP1 mRNA (PMID 17942748)
- [Tetrachlorodibenzodioxin co-treated with Ethinyl Estradiol] results in increased expression of HBS1L mRNA (PMID 17942748)
- [Tetrachlorodibenzodioxin co-treated with Ethinyl Estradiol] results in increased expression of HCN3 mRNA (PMID 17942748)
- [Tetrachlorodibenzodioxin co-treated with Ethinyl Estradiol] results in increased expression of HDAC1 mRNA (PMID 17942748)
- [Tetrachlorodibenzodioxin co-treated with Ethinyl Estradiol] results in increased expression of HDAC11 mRNA (PMID 17942748)
- [Tetrachlorodibenzodioxin co-treated with Ethinyl Estradiol] results in increased expression of HDAC2 mRNA (PMID 17942748)
- [Tetrachlorodibenzodioxin co-treated with Ethinyl Estradiol] results in increased expression of HDAC3 mRNA (PMID 17942748)
- [TIPARP gene mutant form results in increased susceptibility to Tetrachlorodibenzodioxin] which results in increased expression of HDAC5 mRNA (PMID 25975270)
- [Tetrachlorodibenzodioxin co-treated with Ethinyl Estradiol] results in decreased expression of HDAC6 mRNA (PMID 17942748)
- [TIPARP gene mutant form results in increased susceptibility to Tetrachlorodibenzodioxin] which results in decreased expression of HDC mRNA (PMID 25975270)
- [Tetrachlorodibenzodioxin co-treated with Ethinyl Estradiol] results in increased expression of HDGF mRNA (PMID 17942748)
- [Tetrachlorodibenzodioxin co-treated with Decitabine] results in increased expression of HDGFL2 mRNA (PMID 15251184)
- [Tetrachlorodibenzodioxin co-treated with Ethinyl Estradiol] results in increased expression of HDHD2 mRNA (PMID 17942748)
- [Tetrachlorodibenzodioxin co-treated with Ethinyl Estradiol] results in increased expression of HDHD3 mRNA (PMID 17942748)
- [Tetrachlorodibenzodioxin co-treated with Ethinyl Estradiol] results in increased expression of HECTD1 mRNA (PMID 17942748)
- [TIPARP gene mutant form results in increased susceptibility to Tetrachlorodibenzodioxin] which results in decreased expression of HECW2 mRNA (PMID 25975270)
- [TIPARP gene mutant form results in increased susceptibility to Tetrachlorodibenzodioxin] which results in decreased expression of HEG1 mRNA (PMID 25975270)
- [Tetrachlorodibenzodioxin co-treated with Ethinyl Estradiol] results in increased expression of HELB mRNA (PMID 17942748)
- [Tetrachlorodibenzodioxin co-treated with Ethinyl Estradiol] results in increased expression of HELLS mRNA (PMID 17942748)
- [Tetrachlorodibenzodioxin co-treated with Ethinyl Estradiol] results in increased expression of HEMK1 mRNA (PMID 17942748)
- [Tetrachlorodibenzodioxin co-treated with Ethinyl Estradiol] results in increased expression of HERPUD1 mRNA (PMID 17942748)
- [Tetrachlorodibenzodioxin co-treated with Ethinyl Estradiol] results in increased expression of HES6 mRNA (PMID 17942748)
- [TIPARP gene mutant form results in increased susceptibility to Tetrachlorodibenzodioxin] which results in increased expression of HES6 mRNA (PMID 25975270)
- [Tetrachlorodibenzodioxin co-treated with Ethinyl Estradiol] results in increased expression of HFE mRNA (PMID 17942748)
- [Tetrachlorodibenzodioxin co-treated with Ethinyl Estradiol] results in decreased expression of HGF mRNA (PMID 17942748)
- [Tetrachlorodibenzodioxin co-treated with Lipopolysaccharides] results in increased methylation of HGS gene (PMID 21212295)
- [TIPARP gene mutant form results in increased susceptibility to Tetrachlorodibenzodioxin] which results in decreased expression of HGSNAT mRNA (PMID 25975270)
- [TIPARP gene mutant form results in increased susceptibility to Tetrachlorodibenzodioxin] which results in decreased expression of HHIP mRNA (PMID 25975270)
- [Tetrachlorodibenzodioxin co-treated with Ethinyl Estradiol] results in increased expression of HIC2 mRNA (PMID 17942748)
- [Tetrachlorodibenzodioxin co-treated with Lipopolysaccharides] results in decreased methylation of HIGD2A gene (PMID 21212295)
- [TIPARP gene mutant form results in increased susceptibility to Tetrachlorodibenzodioxin] which results in increased expression of HILPDA mRNA (PMID 25975270)
- [Tetrachlorodibenzodioxin co-treated with Ethinyl Estradiol] results in increased expression of HINT1 mRNA (PMID 17942748)
- [Tetrachlorodibenzodioxin co-treated with Ethinyl Estradiol] results in increased expression of HINT2 mRNA (PMID 17942748)
- [Tetrachlorodibenzodioxin co-treated with Ethinyl Estradiol] results in increased expression of HIP1 mRNA (PMID 17942748)
- [TIPARP gene mutant form results in increased susceptibility to Tetrachlorodibenzodioxin] which results in decreased expression of HIP1R mRNA (PMID 25975270)
- [TIPARP gene mutant form results in increased susceptibility to Tetrachlorodibenzodioxin] which results in increased expression of HIVEP1 mRNA (PMID 25975270)
- [Tetrachlorodibenzodioxin affects the methylation of HIVEP2 intron] which results in increased expression of HIVEP2 mRNA (PMID 33017471, 33017471)
- [TIPARP gene mutant form results in increased susceptibility to Tetrachlorodibenzodioxin] which results in increased expression of HJV mRNA (PMID 25975270)
- [Tetrachlorodibenzodioxin affects the methylation of HK1 intron] which results in decreased expression of HK1 mRNA (PMID 33017471, 33017471)
- [Tetrachlorodibenzodioxin co-treated with Ethinyl Estradiol] results in increased expression of HK1 mRNA (PMID 17942748)
- [Tetrachlorodibenzodioxin co-treated with Ethinyl Estradiol] results in increased expression of HK2 mRNA (PMID 17942748)
- Tetrachlorodibenzodioxin inhibits the reaction [[Dexamethasone co-treated with Rosiglitazone co-treated with 1-Methyl-3-isobutylxanthine co-treated with INS1 protein] results in increased expression of HK2 mRNA] (PMID 16054899)
- [Tetrachlorodibenzodioxin co-treated with Ethinyl Estradiol] results in increased expression of HMGB1 mRNA (PMID 17942748)
- [Tetrachlorodibenzodioxin co-treated with Ethinyl Estradiol] results in increased expression of HMGB2 mRNA (PMID 17942748)
- [Tetrachlorodibenzodioxin co-treated with Ethinyl Estradiol] results in increased expression of HMGCL mRNA (PMID 17942748)
- [Dietary Sucrose co-treated with Dietary Fats co-treated with bisphenol A co-treated with Diethylhexyl Phthalate co-treated with Tetrachlorodibenzodioxin co-treated with 2,4,5,2',4',5'-hexachlorobiphenyl] results in decreased expression of HMGCR mRNA (PMID 30722647)
- [Tetrachlorodibenzodioxin co-treated with bisphenol A co-treated with 2,4,5,2',4',5'-hexachlorobiphenyl co-treated with Diethylhexyl Phthalate] inhibits the reaction [Dietary Fats results in decreased expression of HMGCR mRNA] (PMID 23756648)
- [Tetrachlorodibenzodioxin co-treated with 2,4,5,2',4',5'-hexachlorobiphenyl co-treated with Diethylhexyl Phthalate co-treated with bisphenol A] results in decreased expression of HMGCS1 mRNA (PMID 28433925)
- [Tetrachlorodibenzodioxin co-treated with Ethinyl Estradiol] results in increased expression of HMGCS1 mRNA (PMID 17942748)
- [Tetrachlorodibenzodioxin co-treated with Ethinyl Estradiol] results in decreased expression of HMGCS2 mRNA (PMID 17942748)
- [Tetrachlorodibenzodioxin co-treated with Ethinyl Estradiol] results in increased expression of HMGXB4 mRNA (PMID 17942748)
- Acetylcysteine inhibits the reaction [[Cadmium Chloride co-treated with Tetrachlorodibenzodioxin] results in increased expression of HMOX1 mRNA] (PMID 16274885)
- Acetylcysteine inhibits the reaction [[chromium trioxide co-treated with Tetrachlorodibenzodioxin] results in increased expression of HMOX1 mRNA] (PMID 16274885)
- Acetylcysteine inhibits the reaction [[sodium arsenite co-treated with Tetrachlorodibenzodioxin] results in increased expression of HMOX1 mRNA] (PMID 16274885)
- [Arsenic Trioxide co-treated with Tetrachlorodibenzodioxin] results in increased expression of HMOX1 protein (PMID 35872050)
- benzyloxycarbonylleucyl-leucyl-leucine aldehyde promotes the reaction [Tetrachlorodibenzodioxin results in increased expression of HMOX1 mRNA] (PMID 18835339)
- Buthionine Sulfoximine promotes the reaction [[Cadmium Chloride co-treated with Tetrachlorodibenzodioxin] results in increased expression of HMOX1 mRNA] (PMID 16274885)
- Buthionine Sulfoximine promotes the reaction [[chromium trioxide co-treated with Tetrachlorodibenzodioxin] results in increased expression of HMOX1 mRNA] (PMID 16274885)
- Buthionine Sulfoximine promotes the reaction [[sodium arsenite co-treated with Tetrachlorodibenzodioxin] results in increased expression of HMOX1 mRNA] (PMID 16274885)
- [Cadmium Chloride co-treated with Tetrachlorodibenzodioxin] results in increased expression of HMOX1 mRNA (PMID 16274885, 17606337)
- [chromium trioxide co-treated with Tetrachlorodibenzodioxin] results in increased expression of HMOX1 mRNA (PMID 16274885, 17606337)
- [Mercury co-treated with Tetrachlorodibenzodioxin] results in increased expression of HMOX1 protein (PMID 36245390)
- Mercury inhibits the reaction [Tetrachlorodibenzodioxin results in decreased expression of HMOX1 protein] (PMID 22579925)
- Mercury promotes the reaction [Tetrachlorodibenzodioxin results in increased expression of HMOX1 mRNA] (PMID 22579925)
